foxo1b (ZFIN:ZDB-GENE-080425-3)
GO-CAM causal activity model. Organism: Danio rerio.

Annotated activities:
- foxo1b acts causally upstream of or within lymph vessel development [PMID 26458334]